# DGKA (diacylglycerol kinase alpha)

Organism: Homo sapiens
Source: PhosphoSitePlus regulatory sites

Modified sites with a known effect (1):
- Y335 phosphorylation: ILPPSSIyPSVLASG | function: intracellular localization; enzymatic activity, induced | process: carcinogenesis, induced; cell growth, induced; cell motility, altered | PMID 15773894; 17700527; 18424699; 35962191

Protein type: EC 2.7.1.107; Kinase, lipid; Lipid Metabolism - glycerolipid; Lipid Metabolism - glycerophospholipid; Motility/polarity/chemotaxis
UniProt: P23743
